SSH1 (SGD:S000000487)
GO-CAM causal activity model. Organism: Saccharomyces cerevisiae S288C.

Annotated activities:
- SSH1 acts in SRP-dependent cotranslational protein targeting to membrane [genetic interaction: PMID 18347066]
- SSH1 has signal sequence receptor activity [direct assay: PMID 12134063]
Other statements:
- SSH1 (located in endoplasmic reticulum) [high throughput direct assay: PMID 26928762]
- SSH1 (part of Ssh1 translocon complex) [direct assay: PMID 8612571]